A drug

## Properties
- Formula: C6380H9874N1718O2008S42
- Exact mass: 144029.1611
- Mol weight: 144117.78
- Type: Peptide Monoclonal antibody
- Sequence: (Heavy chain) EVQLLESGGG LVQTGGSLRL SCAASGFTFS SYAMTWVRQA PGKGLEWVSA IRSQGDRTDY ADSVKGRFTI SRDNSQNTLY LQMNSLRAED TAVYYCAKNW APFDSWGQGT LVTVSSASTK GPSVFPLAPS SKSTSGGTAA LGCLVKDYFP EPVTVSWNSG ALTSGVHTFP AVLQSSGLYS LSSVVTVPSS SLGTQTYICN VNHKPSNTKV DKRVEPKSCD KTHTCPPCPA PELLGGPSVF LFPPKPKDTL MISRTPEVTC VVVDVSHEDP EVKFNWYVDG VEVHNAKTKP REEQYNSTYR VVSVLTVLHQ DWLNGKEYKC KVSNKALPAP IEKTISKAKG QPREPQVYTL PPSREEMTKN QVSLTCLVKG FYPSDIAVEW ESNGQPENNY KTTPPVLDSD GSFFLYSKLT VDKSRWQQGN VFSCSVMHEA LHNHYTQKSL SLSPG (Light chain) EIVLTQSPGT LSLSPGERAT LSCRASQSVS SSYLAWYQQK PGQAPRLLIY GASSRATGIP DRFSGSGSGT DFTLTISRLE PEDFAVYYCQ QYGSSPWTFG QGTKVEIKRT VAAPSVFIFP PSDEQLKSGT ASVVCLLNNF YPREAKVQWK VDNALQSGNS QESVTEQDSK DSTYSLSSTL TLSKADYEKH KVYACEVTHQ GLSSPVTKSF NRGEC (Disulfide bridge: H22-H96, H143-H199, H219-L215, H225-H'225, H228-H'228, H260-H320, H366-H424, H'22-H'96, H'143-H'199, H'219-L'215, H'260-H'320, H'366-H'424, L23-L89, L135-L195, L'23-L'89, L'135-L'195)

## Efficacy
- Neurodegenerative diseases agent, Anti-synuclein alpha antibody

## Targets
- SNCA

## Pathways of the targets
- Pathways of neurodegeneration - multiple diseases (hsa05022)

The drug described above: Amlenetug (USAN/INN)
KEGG drug D13126
Also called: Amlenetug (genetical recombination) (JAN)

## Classification
- Target-based classification of drugs > Not elsewhere classified > Cellular process > Membrane trafficking > SNCA

## Comment
- Treatment of multiple system atrophy

## Cross-references
- CAS: 2850367-41-6
- PubChem: 513757663
